# 4-Methylamino-4-de(dimethylamino)anhydrotetracycline
KEGG compound C21436

Properties
  Formula: C21H20N2O7
  Exact mass: 412.1271
  Mol weight: 412.39

Reactions
  S-Adenosyl-L-methionine + 4-Amino-anhydrotetracycline <=> S-Adenosyl-L-homocysteine + 4-Methylamino-4-de(dimethylamino)anhydrotetracycline (R11520, EC 2.1.1.335)
  S-Adenosyl-L-methionine + 4-Methylamino-4-de(dimethylamino)anhydrotetracycline <=> S-Adenosyl-L-homocysteine + Anhydrotetracycline (R11521, EC 2.1.1.335)

Cross-references
  PubChem: 329728059
